Candidate Homo sapiens genes, from OCR of the figure and alias matching: ATM, ATR, RAD18, PCNA, POLK

Caption: Hypothetical model describing the roles of Rad18 and Polκ in the BPDE-induced S-phase checkpoint. Replication forks stalled by BPDE-adducted DNA activate the ATR/Chk1 pathway. ATR/Chk1 signaling inhibits firing of late origins and also stabilizes stalled replication forks. Stabilization of a stalled fork could facilitate PCNA ubiquitination and recruitment of TLS polymerases indirectly. Alternatively, Chk1 signaling could stimulate PCNA ubiquitination directly, perhaps via Rad18 activation. Polκ is recruited to monoubiquitinated PCNA at the stalled fork. Polκ-mediated lesion bypass enables recovery of the stalled replication fork, and checkpoint signaling is attenuated. In the absence of Rad18/Polκ, stalled forks persist and eventually collapse, generating secondary forms of damage that activate ATM/Chk2.
Paper: Rad18 Regulates DNA Polymerase κ and Is Required for Recovery from S-Phase Checkpoint-Mediated Arrest. Xiaohui Bi, et al. Mol Cell Biol. 2006 May;26(9):3527-3540. PMC1447421, F10
Pathway figure: Hypothetical model describing the roles of Rad18 and PolK in the BPDE-induced S-phase checkpoint
